C1b-C2x:C6a+*-*+C2x:C5a-C1z; C5a-C1z:O5a+S2a+*+*+*-*+*+C1x+O2x+O2x:C1b-C2x
KEGG reaction class RC02930 (atom-type changes at the reaction centre, the different atoms and the matched atoms)

Substrate-product pairs:
Malonyl-CoA / 6,8a-Seco-6,8a-deoxy-5-oxoavermectin ''1b'' aglycone
Malonyl-CoA / 6,8a-Seco-6,8a-deoxy-5-oxoavermectin ''1a'' aglycone

Reactions:
2-Methylbutanoyl-CoA + 5 Methylmalonyl-CoA + 7 Malonyl-CoA + 9 NADPH + 9 H+ <=> 6,8a-Seco-6,8a-deoxy-5-oxoavermectin ''1a'' aglycone + 12 CO2 + 13 CoA + 6 H2O + 9 NADP+ (R06481)
2-Methylpropanoyl-CoA + 5 Methylmalonyl-CoA + 7 Malonyl-CoA + 9 NADPH + 9 H+ <=> 6,8a-Seco-6,8a-deoxy-5-oxoavermectin ''1b'' aglycone + 12 CO2 + 13 CoA + 6 H2O + 9 NADP+ (R06483)

Pathways:
Biosynthesis of secondary metabolites (rn01110)

Orthologs:
avermectin polyketide synthase AveA1 (K14371)
avermectin polyketide synthase AveA2 (K24567)
avermectin polyketide synthase AveA3 (K24568)
avermectin polyketide synthase AveA4 (K24569)
